TUBA4A: pathway-derived functional interactions
Reactome functional interaction network. Organism: Homo sapiens.

TUBA4A acts on [catalysis] RAB8A.
TUBA4A is acted on by [activation] SEPTIN2.
TUBA4A is acted on by [catalysis, same complex, shared input] PLK1.
TUBA4A is acted on by [expression control] TP53.
TUBA4A is functionally linked, without direction, to [same complex, shared input] AHI1, AJUBA, B9D1, B9D2, BORA, C2CD3, CC2D2A, CCT2, CCT3, CCT4, CCT5, CCT6A, CCT7, CCT8, CEP164, CEP83, CEP89, FBF1, HMMR, MARK4, MKS1, MZT1, MZT2A, MZT2B, NEDD1, NME7, NPHP1, NPHP4, NUMA1, PFDN1, PFDN2, PFDN4, PFDN5, PFDN6, RAB11A, RAB3IP, RPGRIP1L, SCLT1, TBCB, TBCC, TBCD, TBCE, TCP1, TCTN1, TCTN2, TCTN3, TMEM216, TMEM67, TPX2, TTBK2, TUBB1, TUBB2A, TUBB2B, TUBB3, TUBB4A, TUBB4B, TUBB6, TUBG1, TUBG2, TUBGCP2, TUBGCP3, TUBGCP4, TUBGCP5, TUBGCP6, VBP1.
TUBA4A is functionally linked, without direction, to [same complex] ACTR1A, AKAP9, ALMS1, AURKA, CCP110, CDK1, CDK5RAP2, CEP131, CEP135, CEP152, CEP162, CEP192, CEP250, CEP290, CEP41, CEP43, CEP57, CEP63, CEP70, CEP72, CEP76, CEP78, CEP97, CETN2, CKAP5, CLASP1, CNTRL, CPAP, CSNK1D, CSNK1E, DCTN1, DCTN2, DCTN3, DYNC1H1, DYNC1I2, DYNLL1, HAUS1, HAUS2, HAUS3, HAUS4, HAUS5, HAUS6, HAUS7, HAUS8, HSP90AA1, IQCB1, KIF24, MAPRE1, NDE1, NEK2, NINL, ODF2, OFD1, PAFAH1B1, PCM1, PCNT, PLK4, PPP2R1A, PRKACA, PRKAR2B, SDCCAG8, SFI1, SSNA1, TUBA1A, TUBB, YWHAE, YWHAG.